A biochemical reaction

## Equation
Taxa-4(20),11(12)-dien-5alpha-acetoxy-10beta-ol + Oxygen + NADPH + H+ <=> 10beta,14beta-Dihydroxytaxa-4(20),11-dien-5alpha-yl acetate + NADP+ + H2O

## Compounds
  H2O (C00001, H2O)
  NADPH (C00005, C21H30N7O17P3)
  NADP+ (C00006, C21H29N7O17P3)
  Oxygen (C00007, O2)
  H+ (C00080, H)
  Taxa-4(20),11(12)-dien-5alpha-acetoxy-10beta-ol (C11898, C22H34O3)
  10beta,14beta-Dihydroxytaxa-4(20),11-dien-5alpha-yl acetate (C20151, C22H34O4)

## Substrate-product pairs
  NADPH / NADP+ (RC00001)
  Taxa-4(20),11(12)-dien-5alpha-acetoxy-10beta-ol / 10beta,14beta-Dihydroxytaxa-4(20),11-dien-5alpha-yl acetate (RC00661)

## Pathways
  Diterpenoid biosynthesis (map00904)
  Biosynthesis of secondary metabolites (map01110)

The reaction described above: 10beta-hydroxytaxa-4(20),11-dien-5alpha-yl-acetate,NADPH:oxygen 14-oxidoreductase
KEGG reaction R09867

## Enzymes
  taxoid 14beta-hydroxylase (EC 1.14.13.146)

## Orthologs
  taxoid 14beta-hydroxylase (CYP725A3, K20512)

## Cross-references
  RHEA: 31974
